FUT8: pathway-derived functional interactions
Reactome functional interaction network. Organism: Homo sapiens.

- FUT8 is acted on by [expression control] BCL11A, CTCF, FOXA1, NFKB1, SPI1.
- FUT8 is functionally linked, without direction, to [same reaction] MGAT4A, MGAT4B, MGAT4C, MGAT5.